ST3GAL6 (Homo sapiens): relations recorded in Comparative Toxicogenomics Database
This database curates links between chemicals and genes. Its gene-to-gene pairs are inferred by rule, often only because both genes are linked to the same chemical, so the cited papers may not show a direct effect.

ST3GAL6 has its expression controlled by NOG [PMID 27188386].
ST3GAL6 is affected by 17beta-estradiol [PMID 20660070]; 2-palmitoylglycerol [PMID 37199045]; 5-aza-2'-deoxycytidine [PMID 21095227]; 5-azacytidine [PMID 19194470]; 8-Br-cAMP [PMID 22079614]; N(alpha)-methyl-L-tryptophan [PMID 31054353]; S-(1,2-dichlorovinyl)-L-cysteine [PMID 35811015]; acrylamide [PMID 32763439]; aflatoxin B1 [PMID 27153756]; all-trans-retinoic acid [PMID 21934132, 23724009, 33167477]; atrazine [PMID 22378314]; benzo[a]pyrene [PMID 27901495]; beta-naphthoflavone [PMID 19737606]; calcitriol [PMID 16002434]; cocaine [PMID 12629581]; copper(II) sulfate [PMID 19549813]; crocidolite asbestos [PMID 25351596]; cyclosporin A [PMID 20106945, 25562108]; cytarabine [PMID 21198554]; disodium selenite [PMID 18175754]; dorsomorphin [PMID 27188386]; doxorubicin [PMID 29803840]; ethyl methanesulfonate [PMID 23649840]; fulvestrant [PMID 31601247]; leflunomide [PMID 28988120].
ST3GAL6 is affected by lipopolysaccharide [PMID 35811015]; menadione [PMID 20044591]; methyl methanesulfonate [PMID 23649840]; nickel sulfate [PMID 22714537]; paracetamol [PMID 29067470, 33387578]; polychlorobiphenyl [PMID 21334430]; progesterone [PMID 20660070]; silicon dioxide [PMID 25351596, 25895662]; sodium arsenite [PMID 22714537, 28589171, 28595984, 34032870]; sunitinib [PMID 31533062]; testosterone enanthate [PMID 17440010]; trichostatin A [PMID 26272509, 27188386]; urethane [PMID 28818685]; valproic acid [PMID 23179753, 25979313, 27188386, 28001369, 29154799]; zebularine [PMID 19194470].